Pathway figure: miR-4689 regulates EGFR signaling pathway
Paper: Concurrent Targeting of KRAS and AKT by MiR-4689 Is a Novel Treatment Against Mutant KRAS Colorectal Cancer. Masayuki Hiraki, et al. Mol Ther Nucleic Acids. 2015 Mar;4(3):e231. PMC4354340, F8
Possible Homo sapiens genes, matched automatically to the figure's text: EGFR, KRAS, AKT1

Caption: miR-4689 regulates EGFR signaling pathway. A simplified scheme illustrating that exogenous miR-4689 can inhibit EGFR signaling through direct inhibition of both KRAS and AKT1. Endogenous miR-4689 expression is normally suppressed in mutated KRAS CRC.
